TFB2M (Homo sapiens): relations recorded in HumanCyc
The pairs below are inferred automatically from reactions and complexes. Any citations are for those, not for the pair itself.

TFB2M catalyses a step that follows the step catalysed by MAT1A [PMID 9175157]; MAT2A [PMID 9175157]; MAT2B [PMID 9175157].
TFB2M catalyses a step that precedes the step catalysed by AHCY [PMID 18769049]; AHCYL1; AHCYL2.
TFB2M controls consumption of S-adenosyl-L-methionine zwitterion.
TFB2M controls production of S-adenosyl-L-homocysteine zwitterion.